Terbutaline
Homo sapiens, Comparative Toxicogenomics Database, MeSH D013726

Terbutaline results in increased expression of mRNA:
- ADRA1B, ADRA1D (PMID 10229127)
- NR3C1 (PMID 9973176)
- REN (PMID 9203624)
- SFTPB (PMID 2539393)

Terbutaline results in increased expression of protein:
- ADRA1B, ADRA1D (PMID 10229127)
- IL10 (PMID 10690878)
- INS (PMID 12795776)

Terbutaline results in decreased expression of protein:
- ADRB2 (PMID 1280742)
- TNF (PMID 10690878)

Terbutaline results in decreased expression of mRNA:
- CRH (PMID 17127497)
- TNF (PMID 11675405)

Terbutaline results in increased secretion of protein:
- GAST (PMID 9277405)
- REN (PMID 9203624)

Terbutaline results in increased activity of protein:
- ADRB2 (PMID 34601065)

Terbutaline results in increased phosphorylation of protein:
- ADRB2 (PMID 14722251)

Terbutaline results in decreased activity of protein:
- NFKB1 (PMID 11675405)

Interactions in context:
- Terbutaline binds to and results in decreased activity of ADRB1 protein (PMID 16648137)
- Terbutaline binds to and results in increased activity of ADRB1 protein mutant form (PMID 16648137)
- Terbutaline inhibits the reaction [cyanopindolol binds to ADRB1 protein] (PMID 14730417)
- Terbutaline inhibits the reaction [Iodocyanopindolol binds to ADRB1 protein] (PMID 8096834)
- ADRB2 gene polymorphism affects the reaction [Terbutaline results in increased metabolism of Lipids] (PMID 11429395)
- ADRB2 gene polymorphism affects the susceptibility to Terbutaline (PMID 16395068)
- ADRB2 protein affects the susceptibility to Terbutaline (PMID 16153394)
- ADRB2 protein polymorphism affects the susceptibility to Terbutaline (PMID 12563174)
- ADRB2 protein promotes the reaction [Terbutaline promotes the reaction [Lipopolysaccharides results in increased expression of CXCL8 protein]] (PMID 9258252)
- ADRB2 protein promotes the reaction [Terbutaline results in decreased activity of NFKB1 protein] (PMID 11675405)
- ADRB2 protein promotes the reaction [Terbutaline results in increased metabolism of Lipids] (PMID 11429395)
- ADRB2 protein promotes the reaction [Terbutaline results in increased secretion of GAST protein] (PMID 9277405)
- ADRB2 protein results in increased susceptibility to Terbutaline (PMID 16395068)
- ADRB2 protein SNP results in increased susceptibility to Terbutaline (PMID 20519311)
- Atenolol inhibits the reaction [Terbutaline binds to and results in increased activity of ADRB2 protein] (PMID 12920204)
- Atenolol inhibits the reaction [[Terbutaline binds to and results in increased activity of ADRB2 protein] which results in increased abundance of Cyclic AMP] (PMID 12920204)
- ICI 118551 inhibits the reaction [Terbutaline binds to and results in increased activity of ADRB2 protein] (PMID 12920204)
- ICI 118551 inhibits the reaction [[Terbutaline binds to and results in increased activity of ADRB2 protein] which results in increased abundance of Cyclic AMP] (PMID 12920204)
- ICI 118551 inhibits the reaction [Terbutaline results in increased activity of ADRB2 protein] (PMID 34601065)
- Ketotifen inhibits the reaction [[Terbutaline binds to and results in increased activity of ADRB2 protein] which results in decreased susceptibility to Isoproterenol] (PMID 10226872)
- Propranolol inhibits the reaction [Terbutaline binds to and results in increased activity of ADRB2 protein] (PMID 12920204)
- Propranolol inhibits the reaction [[Terbutaline binds to and results in increased activity of ADRB2 protein] which results in increased abundance of Cyclic AMP] (PMID 12920204)
- Terbutaline binds to and results in increased activity of ADRB2 protein (PMID 10229127, 10516654, 10952688)
- [Terbutaline binds to and results in increased activity of ADRB2 protein] which results in decreased susceptibility to Isoproterenol (PMID 10226872)
- [Terbutaline binds to and results in increased activity of ADRB2 protein] which results in increased abundance of Cyclic AMP (PMID 10516654, 12920204, 14730417)
- [Terbutaline binds to and results in increased activity of ADRB2 protein] which results in increased abundance of Potassium (PMID 17292646)
- [Terbutaline binds to and results in increased activity of ADRB2 protein] which results in increased phosphorylation of and results in increased activity of MAPK1 protein (PMID 16980553)
- [Terbutaline binds to and results in increased activity of ADRB2 protein] which results in increased phosphorylation of and results in increased activity of MAPK3 protein (PMID 16980553)
- Terbutaline inhibits the reaction [cyanopindolol binds to ADRB2 protein] (PMID 14730417)
- [Terbutaline results in increased activity of ADRB2 protein] inhibits the reaction [Shiga Toxin 2 results in increased activity of CASP3 protein] (PMID 12826277)
- [Terbutaline results in increased activity of ADRB2 protein] inhibits the reaction [Shiga Toxin 2 results in increased activity of CASP7 protein] (PMID 12826277)
- [Terbutaline results in increased activity of ADRB2 protein] inhibits the reaction [Shiga Toxin 2 results in increased activity of MAPK1 protein] (PMID 12826277)
- [Terbutaline results in increased activity of ADRB2 protein] inhibits the reaction [Shiga Toxin 2 results in increased activity of MAPK3 protein] (PMID 12826277)
- Terbutaline binds to and results in increased activity of ADRB3 protein (PMID 14730417, 16648137)
- [Terbutaline binds to and results in increased activity of ADRB3 protein] which results in increased abundance of Cyclic AMP (PMID 14730417)
- Terbutaline inhibits the reaction [cyanopindolol binds to ADRB3 protein] (PMID 14730417)
- AHSG gene polymorphism results in increased susceptibility to Terbutaline (PMID 16024912)
- AHSG protein affects the susceptibility to Terbutaline (PMID 16024912)
- Terbutaline inhibits the reaction [Shiga Toxin 2 results in increased activity of CASP3 protein] (PMID 12826277)
- Terbutaline inhibits the reaction [Shiga Toxin 2 results in increased activity of CASP7 protein] (PMID 12826277)
- Terbutaline promotes the reaction [IL1B protein results in increased expression of CXCL8 protein] (PMID 9258252)
- Terbutaline promotes the reaction [Lipopolysaccharides results in increased expression of CXCL8 mRNA] (PMID 9258252)
- Terbutaline promotes the reaction [Lipopolysaccharides results in increased expression of CXCL8 protein] (PMID 9258252)
- [Terbutaline results in increased abundance of Cyclic AMP] which results in increased expression of CXCL8 protein (PMID 9258252)
- Calcium promotes the reaction [Terbutaline results in increased secretion of GAST protein] (PMID 9277405)
- Nitrendipine inhibits the reaction [Terbutaline results in increased secretion of GAST protein] (PMID 9277405)
- [IFNG protein co-treated with Lipopolysaccharides] inhibits the reaction [Terbutaline results in increased secretion of REN protein] (PMID 9256163)
- Terbutaline promotes the reaction [IL1B protein results in increased expression of IL10 protein] (PMID 9258252)
- Terbutaline promotes the reaction [Lipopolysaccharides results in increased expression of IL10 protein] (PMID 9258252)
- Atenolol inhibits the reaction [Terbutaline results in increased expression of INS protein] (PMID 12795776)
- Bisoprolol inhibits the reaction [Terbutaline results in increased expression of INS protein] (PMID 12795776)
- SST inhibits the reaction [Terbutaline results in increased expression of INS protein] (PMID 2563217)
- ICI 118551 inhibits the reaction [Terbutaline inhibits the reaction [Shiga Toxin results in increased expression of MAPK1 protein]] (PMID 11675405)
- KT 5720 inhibits the reaction [Terbutaline inhibits the reaction [Shiga Toxin results in increased expression of MAPK1 protein]] (PMID 11675405)
- N-(2-(4-bromocinnamylamino)ethyl)-5-isoquinolinesulfonamide inhibits the reaction [Terbutaline inhibits the reaction [Shiga Toxin results in increased expression of MAPK1 protein]] (PMID 11675405)
- Terbutaline inhibits the reaction [Shiga Toxin 2 results in increased activity of MAPK1 protein] (PMID 12826277)
- Terbutaline inhibits the reaction [Shiga Toxin results in increased activity of MAPK1 protein] (PMID 11675405)
- ICI 118551 inhibits the reaction [Terbutaline inhibits the reaction [Shiga Toxin results in increased expression of MAPK3 protein]] (PMID 11675405)
- KT 5720 inhibits the reaction [Terbutaline inhibits the reaction [Shiga Toxin results in increased expression of MAPK3 protein]] (PMID 11675405)
- N-(2-(4-bromocinnamylamino)ethyl)-5-isoquinolinesulfonamide inhibits the reaction [Terbutaline inhibits the reaction [Shiga Toxin results in increased expression of MAPK3 protein]] (PMID 11675405)
- Terbutaline inhibits the reaction [Shiga Toxin 2 results in increased activity of MAPK3 protein] (PMID 12826277)
- Terbutaline inhibits the reaction [Shiga Toxin results in increased activity of MAPK3 protein] (PMID 11675405)
- [MPO protein co-treated with Hydrogen Peroxide] results in increased oxidation of Terbutaline (PMID 19462961)
- Terbutaline affects the reaction [Budesonide results in increased expression of MT2A mRNA] (PMID 9973176)
- Terbutaline inhibits the reaction [Shiga Toxin results in increased activity of NFKB1 protein] (PMID 11675405)
- Budesonide affects the reaction [Terbutaline results in increased expression of NR3C1 mRNA] (PMID 9973176)
- 4-(3-Butoxy-4-methoxybenzyl)-2-imidazolidinone promotes the reaction [Terbutaline results in increased secretion of REN protein] (PMID 9256163)
- Cycloheximide inhibits the reaction [Terbutaline results in increased secretion of REN protein] (PMID 9203624)
- Dactinomycin inhibits the reaction [Terbutaline results in increased secretion of REN protein] (PMID 9203624)
- TNF protein inhibits the reaction [Terbutaline results in increased secretion of REN protein] (PMID 9256163)
- Terbutaline inhibits the reaction [SLC22A2 protein results in increased uptake of 4-(4-dimethylaminostyryl)-1-methylpyridinium] (PMID 21599003)
- ICI 118551 inhibits the reaction [Terbutaline inhibits the reaction [Shiga Toxin results in increased expression of TNF protein]] (PMID 11675405)
- KT 5720 inhibits the reaction [Terbutaline inhibits the reaction [Shiga Toxin results in increased expression of TNF mRNA]] (PMID 11675405)
- KT 5720 inhibits the reaction [Terbutaline results in decreased expression of TNF mRNA] (PMID 11675405)
- N-(2-(4-bromocinnamylamino)ethyl)-5-isoquinolinesulfonamide inhibits the reaction [Terbutaline inhibits the reaction [Shiga Toxin results in increased expression of TNF protein]] (PMID 11675405)
- N-(2-(4-bromocinnamylamino)ethyl)-5-isoquinolinesulfonamide inhibits the reaction [Terbutaline results in decreased expression of TNF mRNA] (PMID 11675405)
- Terbutaline inhibits the reaction [Shiga Toxin results in increased expression of TNF mRNA] (PMID 11675405)
- Terbutaline inhibits the reaction [Shiga Toxin results in increased expression of TNF protein] (PMID 11675405)
- USF1 gene polymorphism promotes the reaction [Terbutaline results in increased metabolism of Lipids] (PMID 15985485)
- USF1 protein affects the reaction [Terbutaline results in increased metabolism of Lipids] (PMID 15985485)

Effects on cell and tissue processes:
- Terbutaline inhibits the reaction [Shiga Toxin 2 results in increased apoptotic DNA fragmentation], in Kidney Tubules, Cell Line, Tumor (PMID 12826277)
- Terbutaline inhibits the reaction [Adenosine Triphosphate analog results in increased apoptotic process], in Cervix Uteri, Epidermis, Cell Line, Tumor (PMID 15459114)
- Terbutaline inhibits the reaction [Shiga Toxin 2 results in increased apoptotic process], in Kidney Tubules, Cell Line, Tumor (PMID 12826277)
- Atenolol inhibits the reaction [Terbutaline results in increased cardiac muscle contraction], in Heart (PMID 2562936)
- Atropine promotes the reaction [Terbutaline results in increased cardiac muscle contraction], in Heart (PMID 2562936)
- enprofylline promotes the reaction [Terbutaline results in increased cardiac muscle contraction], in Heart (PMID 6510459)
- Terbutaline results in increased cardiac muscle contraction, in Heart (PMID 10824634, 12563174, 2562936)
- Theophylline promotes the reaction [Terbutaline results in increased cardiac muscle contraction], in Heart (PMID 6510459)
- Terbutaline inhibits the reaction [Allergens results in increased histamine secretion mediated by immunoglobulin], in Skin (PMID 14504664)
- Terbutaline results in decreased histamine secretion mediated by immunoglobulin, in Mast Cells (PMID 3728212)
- Terbutaline results in decreased histamine secretion mediated by immunoglobulin, in Skin (PMID 8899116)
- Terbutaline results in decreased MAPK cascade, in Kidney Tubules, Cell Line, Tumor (PMID 12826277)
- ICI 118551 inhibits the reaction [[Terbutaline results in increased activity of ADRB2 protein] which results in increased positive regulation of CREB transcription factor activity], in HEK293 Cells (PMID 34601065)
- [Terbutaline results in increased activity of ADRB2 protein] which results in increased positive regulation of CREB transcription factor activity, in HEK293 Cells (PMID 34601065)
- Atenolol affects the reaction [Terbutaline results in increased regulation of blood pressure], in Cardiovascular System (PMID 12795776)
- Bisoprolol affects the reaction [Terbutaline results in increased regulation of blood pressure], in Cardiovascular System (PMID 12795776)
- [enprofylline co-treated with Terbutaline] results in increased regulation of blood pressure, in Cardiovascular System (PMID 6510459)
- Nebivolol affects the reaction [Terbutaline results in increased regulation of blood pressure], in Cardiovascular System (PMID 12795776)
- Terbutaline affects regulation of blood pressure, in Fingers, Arteries (PMID 15175560)
- Terbutaline affects regulation of blood pressure, in Cardiovascular System (PMID 9517372)
- Terbutaline results in decreased regulation of blood pressure, in Cardiovascular System (PMID 1909944)
- Terbutaline results in increased regulation of blood pressure, in Cardiovascular System (PMID 12795776)
- [Theophylline co-treated with Terbutaline] results in increased regulation of blood pressure, in Cardiovascular System (PMID 6510459)
- Atenolol inhibits the reaction [Terbutaline results in increased regulation of heart rate], in Heart (PMID 12795776, 2562936)
- Atropine promotes the reaction [Terbutaline results in increased regulation of heart rate], in Heart (PMID 2562936)
- Bisoprolol inhibits the reaction [Terbutaline results in increased regulation of heart rate], in Heart (PMID 12795776)
- Pirenzepine inhibits the reaction [Terbutaline results in increased regulation of heart rate], in Heart (PMID 10824634)
- Scopolamine inhibits the reaction [Pirenzepine inhibits the reaction [Terbutaline results in increased regulation of heart rate]], in Heart (PMID 10824634)
- Terbutaline affects regulation of heart rate, in Heart (PMID 9517372)
- Terbutaline results in increased regulation of heart rate, in Heart (PMID 10824634, 12563174, 12795776)
- Terbutaline inhibits the reaction [Shiga Toxin 2 results in decreased regulation of mitochondrial membrane potential], in Kidney Tubules, Cell Line, Tumor (PMID 12826277)
- [ADRB2 protein SNP results in increased susceptibility to Terbutaline] which results in increased vasodilation, in Blood Vessels (PMID 20519311)
- Terbutaline affects vasodilation, in Arteries (PMID 15175560)
- Terbutaline results in increased vasodilation, in Lung, Blood Vessels (PMID 1909944)
